Role of cellular senescence and NOX4-mediated oxidative stress in Systemic Sclerosis pathogenesis.
Role of cellular senescence and NOX4-mediated oxidative stress in Systemic Sclerosis pathogenesis. Sonsoles Piera-Velazquez, et al. Curr Rheumatol Rep. 2015 Jan;17(1):473-473. PMC6779060, Figure 1

Schematic diagram depicting the mechanisms involved in the induction of SSc-associated tissue fibrosis by cellular senescence and ROS-mediated oxidative stress and in the establishment of an autocrine/paracrine vicious cycle responsible for the progression and persistence of the fibrotic process. 1. Release of TGF-β from the latent TGF-β binding protein, followed by its activation and binding to cognate TGF-β receptors. 2. Stimulation of transcription of the NOX4 gene leading to increased NOX4 and to increased ROS production. 3. Elevated ROS levels induce oxidative stress in the target cells as well as phenotypic changes in fibroblasts and endothelial cells causing their conversion into activated myofibroblasts. 4. Oxidative stress induces morphological and functional changes of cellular senescence. 5. Senescent cells express the senescence-associated secretory phenotype (SASP). 6–9.The components of the SASP induce phenotypic changes in fibroblasts (6), endothelial cells (7) and monocytes (8). The monocytes become activated M2 profibrotic macrophages that further increase the fibrotic process (9). 10. The activated macrophages produce and secrete TGF-β and interferons and various interferon-related molecules. The secreted TGF-β and interferon related products close the vicious cycle and allow establishment of an autocrine/paracrine pathway that is responsible for the initiation, and progression of tissue fibrosis in SSc.

Candidate Homo sapiens genes, from OCR of the figure and alias matching: IRF3, IFNA1, TGFB1, TGFB3, NOX4, TGFB2
